nkx2.9 (ZFIN:ZDB-GENE-030131-4340)
GO-CAM causal activity model. Organism: Danio rerio.

Annotated activities:
- nkx2-9 acts causally upstream of or within ventral spinal cord interneuron differentiation [PMID 20610488]